Inhibition, Inhibition of Dopamine-beta-hydroxylase
Key event 526, AOP-Wiki

Level of organisation: Molecular
Cell type: noradrenergic cell
Component: process dopamine beta-monooxygenase activity (GO:0004500), object dopamine beta-hydroxylase (PR:000006294), action decreased

Part of:
- Xenobiotic Inhibition of Dopamine-beta-Hydroxylase and subsequent reduced fecundity (AOP 73, as molecular initiating event)